EC 1.1.1.311: (S)-1-phenylethanol dehydrogenase (BRENDA)
Synonyms: (S)-PED, PED, PedH, prelog-specific NADH-dependent (S)-1-phenylethanol dehydrogenase
KEGG pathways: Microbial metabolism in diverse environments
MetaCyc pathways: 4-ethylphenol degradation (anaerobic); bisphenol A degradation; ethylbenzene degradation (anaerobic)

Protein in Aromatoleum aromaticum: ped (Q5P5I4) [Dudzik 2015, Borowiecki 2020, Stawoska 2017]
Natural substrates and products in Aromatoleum aromaticum: (S)-1-phenylethanol + NAD+ <=> acetophenone + NADH + H+ [Borowiecki 2020, Stawoska 2017]
Substrates and products in Aromatoleum aromaticum: 2,2,2-trifluoroacetophenone + NADH + H+ -> (S)-1-phenyl-2,2,2-trifluoroethan-1-ol + NAD+ (product: 100% enantiomertic excess) [Dudzik 2015]; 2,4'-dichloroacetophenone + NADH + H+ -> (S)-2-chloro-1-(4-chloro-phenyl)-ethanol + NAD+ (product: 100% enantiomeric excess) [Dudzik 2015]; 4'-hydroxyacetophenone + NADH + H+ -> (S)-4-(1-hydroxyethyl)phenol + NAD+ (product: 90% enantiomeric excess) [Dudzik 2015]; 4-acetylbiphenyl + NADH + H+ -> (S)-1-(biphenyl-4-yl)ethanol + NAD+ (product: 100% enantiomeric excess) [Dudzik 2015]; 4-aminoacetophenone + NADH + H+ -> 1-(4-aminophenyl)ethanol + NAD+ (product: racemic product) [Dudzik 2015]; acetophenone + NADH + H+ -> (S)-1-phenylethanol + NAD+ (product: 100% enantiomeric excess) [Dudzik 2015]; methyl 4-fluorobenzoylacetate + NADH + H+ -> (S)-methyl 3-(4-fluorophenyl)-3-hydroxypropanoate + NAD+ (product: 100% enantiomertic excess) [Dudzik 2015]; acetophenone + NADH + H+ <=> (S)-1-phenylethanol + NAD+ [Borowiecki 2020, Stawoska 2017]; methyl 4-(4-bromophenyl)-4-oxobutanoate + NADH + H+ <=> (S)-methyl 4-(4-bromophenyl)-4-hydroxybutanoate + (S)-(-)-5-(4-bromophenyl)dihydrofuran-2(3H)-one + NAD+ [Borowiecki 2020]; methyl 4-(4-chlorophenyl)-4-oxobutanoate + NADH + H+ <=> (S)-methyl 4-(4-chlorophenyl)-4-hydroxybutanoate + (S)-(-)-5-(4-chlorophenyl)dihydrofuran-2(3H)-one + NAD+ [Borowiecki 2020]; methyl 4-(4-fluorophenyl)-4-oxobutanoate + NADH + H+ <=> (S)-methyl 4-(4-fluorophenyl)-4-hydroxybutanoate + (S)-(-)-5-(4-fluorophenyl)dihydrofuran-2(3H)-one + NAD+ [Borowiecki 2020]; methyl 4-(4-methoxyphenyl)-4-oxobutanoate + NADH + H+ <=> (S)-methyl 4-(4-methoxyphenyl)-4-hydroxybutanoate + (S)-(-)-5-(4-methoxyphenyl)dihydrofuran-2(3H)-one + NAD+ [Borowiecki 2020]; methyl 4-(4-methylphenyl)-4-oxobutanoate + NADH + H+ <=> (S)-methyl 4-(4-methylphenyl)-4-hydroxybutanoate + (S)-(-)-5-(4-methylphenyl)dihydrofuran-2(3H)-one + NAD+ [Borowiecki 2020]; methyl 4-oxo-4-(pyren-1-yl)butanoate + NADH + H+ <=> (S)-methyl 4-hydroxy-4-(pyren-1-yl)butanoate + (S)-(-)-5-(pyren-1-yl)oxolan-2-one + NAD+ [Borowiecki 2020]; methyl 4-oxo-4-phenylbutanoate + NADH + H+ <=> (S)-methyl 4-hydroxy-4-phenylbutanoate + (S)-(-)-5-phenyldihydrofuran-2(3H)-one + NAD+ [Borowiecki 2020]; the enzyme is used for chemoenzymatic synthesis of enantiomerically enriched (S)- and (R)-gamma-aryl-gamma-butyrolactones, whereby the key step is an enzyme-catalyzed stereoselective reduction of methyl 4-oxo-4-arylbutanoates, (S)-PED-catalyzed bioreduction [Borowiecki 2020]
Substrates and products in Aromatoleum aromaticum: 2,2-dichloroacetophenone + NADH + H+ <=> ? + NAD+ [Stawoska 2017]; 2-acetylpyridine + NADH + H+ <=> ? + NAD+ [Stawoska 2017]; 2-chloroacetophenone + NADH + H+ <=> ? + NAD+ [Stawoska 2017]; 4'-bromoacetophenone + NADH + H+ <=> (S)-4-(1-bromoethyl)phenol + NAD+ [Stawoska 2017]; 4'-chloroacetophenone + NADH + H+ <=> (S)-4-(1-chloroethyl)phenol + NAD+ [Stawoska 2017]; 4'-ethylacetophenone + NADH + H+ <=> ? + NAD+ [Stawoska 2017]; 4'-fluoroacetophenone + NADH + H+ <=> (S)-4-(1-fluoroethyl)phenol + NAD+ [Stawoska 2017]; 4'-hydroxyacetophenone + NADH + H+ <=> (S)-4-(1-hydroxyethyl)phenol + NAD+ [Stawoska 2017]; 4'-methoxyacetophenone + NADH + H+ <=> (S)-4-(1-methoxyethyl)phenol + NAD+ [Stawoska 2017]; 4'-nitroacetophenone + NADH + H+ <=> (S)-4-(1-nitroethyl)phenol + NAD+ [Stawoska 2017]; 4-acetylpyridine + NADH + H+ <=> ? + NAD+ [Stawoska 2017]; the low pH cluster model is used to investigate kinetics and thermodynamics of the PEDH catalysed reductions of ketones to alcohols. The optimization of enzyme-ketone complexes (ES), transitions states (TS) as well as the enzyme-alcohol complexes (EP) are obtained for acetophenone and its structural analogues: 2,2-di-chloroacetophenone, 2-chloroacetophenone, 4'-nitroacetophenone, 4'-hydroxyacetophenone, 4'-methoxyacetophenone, 4'-ethylacetophenone, 4'-fluoroacetophenone, 4'-chloroacetophenone, 4'-bromoacetophenone, and 2-acetyl- and 4-acetylpyridine. Analysis of transition states for acetophenone derivatives, kinetic and thermodynamic analysis, overview [Stawoska 2017]
Cofactors in Aromatoleum aromaticum: NAD+ [Borowiecki 2020, Stawoska 2017]; NADH [Borowiecki 2020, Stawoska 2017]
KM in Aromatoleum aromaticum: kinetic and thermodynamic analysis, isothermal titration calorimetry, molecular modelling, overview [Stawoska 2017]
Function in Aromatoleum aromaticum: evolution (PEDH belongs to the short-chain dehydrogenase/reductase superfamily) [Stawoska 2017]; the reaction mechanism of ketone reduction by short chain dehydrogenase/reductase, (S)-1-phenylethanol dehydrogenase from Aromatoleum aromaticum, is studied with DFT methods using cluster model approach [Stawoska 2017]
Subunits in Aromatoleum aromaticum: homotetramer (crystal structure analysis) [Stawoska 2017]
pH optimum in Aromatoleum aromaticum: 7.5 (assay at) [Borowiecki 2020]; 5.5 (assay at) [Stawoska 2017]
Temperature optimum in Aromatoleum aromaticum: 30 °C (assay at) [Borowiecki 2020, Stawoska 2017]
Crystal structure in Aromatoleum aromaticum: docking simulation for prochiral ketone and beta-keto ester substrates [Dudzik 2015]
Cloning in Aromatoleum aromaticum: expression in Escherichia coli [Dudzik 2015]; recombinant overexpression of PEDH in Escherichia coli [Stawoska 2017]
Purification in Aromatoleum aromaticum: recombinant PEDH from Escherichia coli [Stawoska 2017]
Application in Aromatoleum aromaticum: synthesis (application of (S)-1-phenylethanol dehydrogenase for asymmetric reduction of 42 prochiral ketones and 11 beta-keto esters to enantiopure secondary alcohols. The conversions are carried out in a batch reactor using recombinant Escherichia coli as whole-cell catalysts and isopropanol as reaction solvent and cosubstrate for NADH recovery. Ketones are converted to the respective secondary alcohols with excellent enantiomeric excesses and high productivities) [Dudzik 2015]; synthesis (the enzyme recombinantly expressed in Escherichia coli is used for chemoenzymatic synthesis of enantiomerically enriched (S)- and (R)-gamma-aryl-gamma-butyrolactones, whereby the key step is an enzyme-catalyzed stereoselective reduction of methyl 4-oxo-4-arylbutanoates, (S)-PED-catalyzed bioreduction in preparative scale) [Borowiecki 2020]
Names used in Aromatoleum aromaticum: (S)-PED [Borowiecki 2020]; PED [Borowiecki 2020, Stawoska 2017]; prelog-specific NADH-dependent (S)-1-phenylethanol dehydrogenase [Borowiecki 2020]; PedH [Stawoska 2017]

Protein in Azoarcus sp.: ped (Q5P5I4) [Hoeffken 2006]; studied in [Kniemeyer 2001]
Natural substrates and products in Azoarcus sp.: (S)-1-phenylethanol + NAD+ <=> acetophenone + NADH + H+ [Kniemeyer 2001]
Substrates and products in Azoarcus sp.: (S)-1-phenylethanol + NAD+ <=> acetophenone + NADH + H+ [Hoeffken 2006]; (S)-1-phenylethanol + NAD+ <=> acetophenone + NADH + H+ (no activity with NADP+. No activity with (R)-1-phenylethanol) [Kniemeyer 2001]; no activity with ethanol, 1-propanol, 1-butanol, 2-phenylethanol or benzyl alcohol [Kniemeyer 2001]
Cofactors in Azoarcus sp.: NAD+ (no activity with NADP+) [Kniemeyer 2001]; NADH [Kniemeyer 2001]
Inhibitors (-) in Azoarcus sp.: (R)-1-phenylethanol (0.05 mM, 50% inhibition of acetophenone reduction activity) [Hoeffken 2006]; (R)-1-phenylethanol (oxidation of (S)-1-phenylethanol is completely inhibited in the presence of tenfold higher concentrations of (R)-1-phenylethanol) [Kniemeyer 2001]; the presence of 10 mM EDTA (10 mM), 1 mM pyrazole or 1 mM 1,10-phenanthroline in enzyme assays does not affect the activity, indicating that the enzyme does not contain easily accessible bivalent metal ions. (S)-1-phenylethanol oxidation is not inhibited by 0.1 mM 5,5'-dithiobis-(2-nitrobenzoic acid), 1 mM 4-hydroxymercuribenzoic acid or 1 mM N-ethylmaleimide, indicating that no accessible cysteine residues are required for catalysis [Kniemeyer 2001]
KM in Azoarcus sp.: 0.001 mM for acetophenone (pH 8, 30°C) [Kniemeyer 2001]; 0.0016 mM for (S)-1-phenylethanol (pH 8, 30°C) [Kniemeyer 2001]; 0.0033 mM for NADH (pH 8, 30°C) [Kniemeyer 2001]; 0.051 mM for NAD+ (pH 8, 30°C) [Kniemeyer 2001]
kcat in Azoarcus sp.: 1.6 s-1 for NADH (pH 8, 30°C) [Kniemeyer 2001]; 1.6 s-1 for acetophenone (pH 8, 30°C) [Kniemeyer 2001]; 2 s-1 for NAD+ (pH 8, 30°C) [Kniemeyer 2001]; 2 s-1 for (S)-1-phenylethanol (pH 8, 30°C) [Kniemeyer 2001]
Specific activity in Azoarcus sp.: 3.8 µmol/min/mg (pH 8, 30°C) [Kniemeyer 2001]
Source tissue in Azoarcus sp.: culture condition:ethylbenzene-grown cell [Kniemeyer 2001]
Subunits in Azoarcus sp.: tetramer (4 * 27000) [Hoeffken 2006]; dimer (2 * 25500, SDS-PAGE) [Kniemeyer 2001]
Molecular weight in Azoarcus sp.: 27000 Da (4 * 27000) [Hoeffken 2006]; 93000 Da (gel filtration) [Hoeffken 2006]; 25500 Da (2 * 25500, SDS-PAGE) [Kniemeyer 2001]; 50000 Da (gel filtration) [Kniemeyer 2001]
pH optimum in Azoarcus sp.: 7.8 (assay at) [Hoeffken 2006]; 4 (reduction of acetophenone) [Kniemeyer 2001]; 8 (oxidation of (S)-1-phenylethanol) [Kniemeyer 2001]
Temperature optimum in Azoarcus sp.: 25 °C (assay at) [Hoeffken 2006]
pI in Azoarcus sp.: 6.6 (two-dimensional gel electrophoresis) [Kniemeyer 2001]
Crystal structure in Azoarcus sp.: sitting drop method in a buffer containing 12-18% PEG 8000, 0.05 M potassium phosphate, pH 7.5 and 3% 2-methyl-2,4-pentanediol. The structure of the apo-form of the enzyme is solved with a resolution at 2.1 A. The enzyme soaked with NAD+ and the inhibitor (R)-1-phenylethanol forms a different crystal form containing two subunits in the asymmetric unit [Hoeffken 2006]
Cloning in Azoarcus sp.: overexpressed in Escherichia coli [Hoeffken 2006]
Names used in Azoarcus sp.: PED [Hoeffken 2006]

Protein in Aromatoleum aromaticum EbN1: ped (Q5P5I4) [Dudzik 2015, Borowiecki 2020, Stawoska 2017]
Natural substrates and products in Aromatoleum aromaticum EbN1: (S)-1-phenylethanol + NAD+ <=> acetophenone + NADH + H+ [Borowiecki 2020, Stawoska 2017]
Substrates and products in Aromatoleum aromaticum EbN1: 2,2,2-trifluoroacetophenone + NADH + H+ -> (S)-1-phenyl-2,2,2-trifluoroethan-1-ol + NAD+ (product: 100% enantiomertic excess) [Dudzik 2015]; 2,4'-dichloroacetophenone + NADH + H+ -> (S)-2-chloro-1-(4-chloro-phenyl)-ethanol + NAD+ (product: 100% enantiomeric excess) [Dudzik 2015]; 4-acetylbiphenyl + NADH + H+ -> (S)-1-(biphenyl-4-yl)ethanol + NAD+ (product: 100% enantiomeric excess) [Dudzik 2015]; 4-aminoacetophenone + NADH + H+ -> 1-(4-aminophenyl)ethanol + NAD+ (product: racemic product) [Dudzik 2015]; acetophenone + NADH + H+ -> (S)-1-phenylethanol + NAD+ (product: 100% enantiomeric excess) [Dudzik 2015]; acetophenone + NADH + H+ <=> (S)-1-phenylethanol + NAD+ [Borowiecki 2020, Stawoska 2017]; methyl 4-(4-bromophenyl)-4-oxobutanoate + NADH + H+ <=> (S)-methyl 4-(4-bromophenyl)-4-hydroxybutanoate + (S)-(-)-5-(4-bromophenyl)dihydrofuran-2(3H)-one + NAD+ [Borowiecki 2020]; methyl 4-(4-chlorophenyl)-4-oxobutanoate + NADH + H+ <=> (S)-methyl 4-(4-chlorophenyl)-4-hydroxybutanoate + (S)-(-)-5-(4-chlorophenyl)dihydrofuran-2(3H)-one + NAD+ [Borowiecki 2020]; the enzyme is used for chemoenzymatic synthesis of enantiomerically enriched (S)- and (R)-gamma-aryl-gamma-butyrolactones, whereby the key step is an enzyme-catalyzed stereoselective reduction of methyl 4-oxo-4-arylbutanoates, (S)-PED-catalyzed bioreduction [Borowiecki 2020]; 2-acetylpyridine + NADH + H+ <=> ? + NAD+ [Stawoska 2017]; 4'-hydroxyacetophenone + NADH + H+ <=> (S)-4-(1-hydroxyethyl)phenol + NAD+ [Stawoska 2017]; the low pH cluster model is used to investigate kinetics and thermodynamics of the PEDH catalysed reductions of ketones to alcohols. The optimization of enzyme-ketone complexes (ES), transitions states (TS) as well as the enzyme-alcohol complexes (EP) are obtained for acetophenone and its structural analogues: 2,2-di-chloroacetophenone, 2-chloroacetophenone, 4'-nitroacetophenone, 4'-hydroxyacetophenone, 4'-methoxyacetophenone, 4'-ethylacetophenone, 4'-fluoroacetophenone, 4'-chloroacetophenone, 4'-bromoacetophenone, and 2-acetyl- and 4-acetylpyridine. Analysis of transition states for acetophenone derivatives, kinetic and thermodynamic analysis, overview [Stawoska 2017]

Protein in Azoarcus sp. EbN1: ped (Q5P5I4) [Hoeffken 2006]; studied in [Kniemeyer 2001]
Natural substrates and products in Azoarcus sp. EbN1: (S)-1-phenylethanol + NAD+ <=> acetophenone + NADH + H+ [Kniemeyer 2001]
Substrates and products in Azoarcus sp. EbN1: (S)-1-phenylethanol + NAD+ <=> acetophenone + NADH + H+ [Hoeffken 2006]; (S)-1-phenylethanol + NAD+ <=> acetophenone + NADH + H+ (no activity with NADP+. No activity with (R)-1-phenylethanol) [Kniemeyer 2001]; no activity with ethanol, 1-propanol, 1-butanol, 2-phenylethanol or benzyl alcohol [Kniemeyer 2001]

References:
[Hoeffken 2006] Hoeffken, H.W.; Duong, M.; Friedrich, T.; Breuer, M.; Hauer, B.; Reinhardt, R.; Rabus, R.; Heider, J. Crystal structure and enzyme kinetics of the (S)-specific 1-phenylethanol dehydrogenase of the denitrifying bacterium strain EbN1 (2006), Biochemistry, 45, 82-93.
[Kniemeyer 2001] Kniemeyer, O.; Heider, J. (S)-1-Phenylethanol dehydrogenase of Azoarcus sp. strain EbN1, an enzyme of anaerobic ethylbenzene catabolism (2001), Arch. Microbiol., 176, 129-135.
[Dudzik 2015] Dudzik, A.; Snoch, W.; Borowiecki, P.; Opalinska-Piskorz, J.; Witko, M.; Heider, J.; Szaleniec, M. Asymmetric reduction of ketones and beta-keto esters by (S)-1-phenylethanol dehydrogenase from denitrifying bacterium Aromatoleum aromaticum (2015), Appl. Microbiol. Biotechnol., 99, 5055-5069.
[Borowiecki 2020] Borowiecki, P.; Telatycka, N.; Tataruch, M.; Zadlo-Dobrowolska, A.; Reiter, T.; Schuehle, K.; Heider, J.; Szaleniec, M.; Kroutil, W. Biocatalytic asymmetric reduction of gamma-keto esters to access optically active gamma-aryl-gamma-butyrolactones (2020), Adv. Synth. Catal., 362, 2012-2029 .
[Stawoska 2017] Stawoska, I.; Dudzik, A.; Wasylewski, M.; Jemiola-Rzeminska, M.; Skoczowski, A.; Strzalka, K.; Szaleniec, M. DFT-based prediction of reactivity of short-chain alcohol dehydrogenase (2017), J. Comput. Aided Mol. Des., 31, 587-602 .